L-histidine biosynthesis in Prochlorococcus marinus (strain MIT 9313)

Class: Amino-acid biosynthesis

Sub-pathway: L-histidine from 5-phospho-alpha-D-ribose 1-diphosphate
Step 1 of 9: ATP phosphoribosyltransferase, gene hisG (PMT_1193), UniProt Q7V6G9, EC 2.4.2.17
  1-(5-phospho-beta-D-ribosyl)-ATP + diphosphate = 5-phospho-alpha-D-ribose 1-diphosphate + ATP [RHEA:18473]
  Location: Cytoplasm
  Function: Catalyzes the condensation of ATP and 5-phosphoribose 1-diphosphate to form N'-(5'-phosphoribosyl)-ATP (PR-ATP). Has a crucial role in the pathway because the rate of histidine biosynthesis seems to be controlled primarily by regulation of HisG enzymatic activity.
  Evidence for the pathway: by sequence model
Step 1 of 9: ATP phosphoribosyltransferase regulatory subunit, gene hisZ (PMT_0698), UniProt Q7TV03
  Location: Cytoplasm
  Function: Required for the first step of histidine biosynthesis. May allow the feedback regulation of ATP phosphoribosyltransferase activity by histidine.
  Evidence for the pathway: by sequence model
Step 2 of 9: Histidine biosynthesis bifunctional protein HisIE, gene hisI (PMT_0453), UniProt Q7TV28, EC 3.5.4.19, 3.6.1.31
  1-(5-phospho-beta-D-ribosyl)-ATP + H2O = 1-(5-phospho-beta-D-ribosyl)-5'-AMP + diphosphate + H(+) [RHEA:22828]
  1-(5-phospho-beta-D-ribosyl)-5'-AMP + H2O = 1-(5-phospho-beta-D-ribosyl)-5-[(5-phospho-beta-D-ribosylamino)methylideneamino]imidazole-4-carboxamide [RHEA:20049]
  Location: Cytoplasm
  Evidence for the pathway: by sequence model
Step 3 of 9: Histidine biosynthesis bifunctional protein HisIE, gene hisI (PMT_0453), UniProt Q7TV28, EC 3.5.4.19, 3.6.1.31
  1-(5-phospho-beta-D-ribosyl)-ATP + H2O = 1-(5-phospho-beta-D-ribosyl)-5'-AMP + diphosphate + H(+) [RHEA:22828]
  1-(5-phospho-beta-D-ribosyl)-5'-AMP + H2O = 1-(5-phospho-beta-D-ribosyl)-5-[(5-phospho-beta-D-ribosylamino)methylideneamino]imidazole-4-carboxamide [RHEA:20049]
  Location: Cytoplasm
  Evidence for the pathway: by sequence model
Step 4 of 9: 1-(5-phosphoribosyl)-5-[(5-phosphoribosylamino)methylideneamino] imidazole-4-carboxamide isomerase, gene hisA (PMT_0520), UniProt Q7TV18, EC 5.3.1.16
  1-(5-phospho-beta-D-ribosyl)-5-[(5-phospho-beta-D-ribosylamino)methylideneamino]imidazole-4-carboxamide = 5-[(5-phospho-1-deoxy-D-ribulos-1-ylimino)methylamino]-1-(5-phospho-beta-D-ribosyl)imidazole-4-carboxamide [RHEA:15469]
  Location: Cytoplasm
  Evidence for the pathway: by sequence model
Step 5 of 9: Imidazole glycerol phosphate synthase subunit hisF1, gene hisF1 (PMT_0274), UniProt Q7V8Q8, EC 4.3.2.10
  5-[(5-phospho-1-deoxy-D-ribulos-1-ylimino)methylamino]-1-(5-phospho-beta-D-ribosyl)imidazole-4-carboxamide + L-glutamine = D-erythro-1-(imidazol-4-yl)glycerol 3-phosphate + 5-amino-1-(5-phospho-beta-D-ribosyl)imidazole-4-carboxamide + L-glutamate + H(+) [RHEA:24793]
  Location: Cytoplasm
  Function: IGPS catalyzes the conversion of PRFAR and glutamine to IGP, AICAR and glutamate. The HisF subunit catalyzes the cyclization activity that produces IGP and AICAR from PRFAR using the ammonia provided by the HisH subunit (By similarity).
Step 5 of 9: Putative imidazole glycerol phosphate synthase subunit hisF2, gene hisF2 (PMT_0100), UniProt Q7V958, EC 4.3.2.10
  5-[(5-phospho-1-deoxy-D-ribulos-1-ylimino)methylamino]-1-(5-phospho-beta-D-ribosyl)imidazole-4-carboxamide + L-glutamine = D-erythro-1-(imidazol-4-yl)glycerol 3-phosphate + 5-amino-1-(5-phospho-beta-D-ribosyl)imidazole-4-carboxamide + L-glutamate + H(+) [RHEA:24793]
  Location: Cytoplasm
Step 5 of 9: Imidazole glycerol phosphate synthase subunit HisH 1, gene hisH1 (PMT_0099), UniProt Q7V959, EC 4.3.2.10, 3.5.1.2
  5-[(5-phospho-1-deoxy-D-ribulos-1-ylimino)methylamino]-1-(5-phospho-beta-D-ribosyl)imidazole-4-carboxamide + L-glutamine = D-erythro-1-(imidazol-4-yl)glycerol 3-phosphate + 5-amino-1-(5-phospho-beta-D-ribosyl)imidazole-4-carboxamide + L-glutamate + H(+) [RHEA:24793]
  L-glutamine + H2O = L-glutamate + NH4(+) [RHEA:15889]
  Location: Cytoplasm
Step 5 of 9: Imidazole glycerol phosphate synthase subunit HisH 2, gene hisH2 (PMT_1128), UniProt Q7V6M5, EC 4.3.2.10, 3.5.1.2
  5-[(5-phospho-1-deoxy-D-ribulos-1-ylimino)methylamino]-1-(5-phospho-beta-D-ribosyl)imidazole-4-carboxamide + L-glutamine = D-erythro-1-(imidazol-4-yl)glycerol 3-phosphate + 5-amino-1-(5-phospho-beta-D-ribosyl)imidazole-4-carboxamide + L-glutamate + H(+) [RHEA:24793]
  L-glutamine + H2O = L-glutamate + NH4(+) [RHEA:15889]
  Location: Cytoplasm
  Function: IGPS catalyzes the conversion of PRFAR and glutamine to IGP, AICAR and glutamate. The HisH subunit provides the glutamine amidotransferase activity that produces the ammonia necessary to HisF for the synthesis of IGP and AICAR (By similarity).
Step 6 of 9: Imidazoleglycerol-phosphate dehydratase, gene hisB (PMT_1880), UniProt Q7V4R6, EC 4.2.1.19
  D-erythro-1-(imidazol-4-yl)glycerol 3-phosphate = 3-(imidazol-4-yl)-2-oxopropyl phosphate + H2O [RHEA:11040]
  Location: Cytoplasm
  Evidence for the pathway: by sequence model
Step 9 of 9: Histidinol dehydrogenase, gene hisD (PMT_1510), UniProt Q7V5N9, EC 1.1.1.23
  L-histidinol + 2 NAD(+) + H2O = L-histidine + 2 NADH + 3 H(+) [RHEA:20641]
  Cofactors: Zn(2+)
  Evidence for the pathway: by sequence model
